Relations of Homo sapiens FAM228B in Comparative Toxicogenomics Database, through Pathway Commons
Pathway Commons computed the links between genes from records about chemicals. Many just mean that two genes share a chemical or a treatment in the cited papers.

FAM228B has its state changed by CXCL8 [PMID 25435355, 28238931]; HSPA1A [PMID 25435355, 31730894].
FAM228B is affected by Licochalcone B [PMID 33647349]; benzo[a]pyrene [PMID 25435355, 27901495]; bisphenol A [PMID 31715268]; methylmercury chloride [PMID 28001369]; nickel atom [PMID 24768652, 25583101]; perfluorooctanoic acid [PMID 36326898]; quercetin [PMID 21632981]; sunitinib [PMID 31533062].